EC 3.4.21.B28: fibroblast activation protein alpha subunit (BRENDA) (part 3 of 4)
Reaction: fibroblast activation protein requires substrates with Pro at P1 and Gly or D-amino acids at P2. Met-alpha2-antiplasmin is cleaved N-terminally at Pro3-Leu4 and Pro12-Asn13 into Asn-alpha2-antiplasmin that is rapidly cross-linked to fibrin and protects it from digestion by plasmin
kcat in Homo sapiens: 1.08 s-1 for L-Ala-Pro-7-amido-4-trifluoromethylcoumarin (recombinant enzyme) [O'Brien 2008]; 1.2 s-1 for L-Arg-Lys-(4-(4-dimethylaminophenylazo)benzoyl)-Thr-Ser-Gly-Pro-Asn-Gln-Gln-Gln-Glu(5-[(2-aminoethyl)amino]-naphthalene-1-sulfonic acid)-Arg (recombinant enzyme) [O'Brien 2008]; 0.51 s-1 for benzyloxycarbonyl-Gly-Pro-7-amido-4-methylcoumarin (pH 7.5, 22°C, recombinant FAP) [Lee 2006]; 0.54 s-1 for benzyloxycarbonyl-Gly-Pro-7-amido-4-methylcoumarin (pH 7.5, 22°C, APCE) [Lee 2006]; 0.995 s-1 for Ala-Pro-7-amido-4-trifluoromethylcoumarin (APCE) [Lee 2006]; 1.06 s-1 for Arg-Lys(4-(4-dimethylaminophenylazo)benzoyl)-Thr-Ser-Gly-Pro-Asn-Gln-Glu-Gln-Glu(5-[(2-aminoethyl)amino]-naphthalene-1-sulfonic acid)-Arg (pH 7.5, 22°C, APCE) [Lee 2006]; 1.08 s-1 for Ala-Pro-7-amido-4-trifluoromethylcoumarin (pH 7.5, 22°C, recombinant FAP) [Lee 2006]; 1.2 s-1 for Arg-Lys(4-(4-dimethylaminophenylazo)benzoyl)-Thr-Ser-Gly-Pro-Asn-Gln-Glu-Gln-Glu(5-[(2-aminoethyl)amino]-naphthalene-1-sulfonic acid)-Arg (pH 7.5, 22°C, recombinant FAP) [Lee 2006]; 6.08 s-1 for Ala-Pro-7-amido-4-trifluoromethylcoumarin (pH 7.5, 22°C, APCE) [Lee 2006]; 0.01 s-1 for Lys-Ala-7-amido-4-trifluoromethylcoumarin (at 23°C in 50 mM Tris-HCl, 100 mM NaCl, 1 mM EDTA, pH 7.4) [Edosada 2006a]; 1.1 s-1 for Phe-Pro-7-amido-4-trifluoromethylcoumarin (at 23°C in 50 mM Tris-HCl, 100 mM NaCl, 1 mM EDTA, pH 7.4) [Edosada 2006a]; 5.6 s-1 for Gly-Pro-7-amido-4-trifluoromethylcoumarin (at 23°C in 50 mM Tris-HCl, 100 mM NaCl, 1 mM EDTA, pH 7.4) [Edosada 2006a]; 6.9 s-1 for Ile-Pro-7-amido-4-trifluoromethylcoumarin (at 23°C in 50 mM Tris-HCl, 100 mM NaCl, 1 mM EDTA, pH 7.4) [Edosada 2006a]; 14.2 s-1 for Ala-Pro-7-amido-4-trifluoromethylcoumarin (at 23°C in 50 mM Tris-HCl, 100 mM NaCl, 1 mM EDTA, pH 7.4) [Edosada 2006a]; 29.1 s-1 for Gly-Pro-7-amido-4-methylcoumarin (pH 7.5, 22°C) [Lee 2009]; 36.4 s-1 for benzyloxycarbonyl-Gly-Pro-7-amido-4-methylcoumarin (pH 7.5, 22°C) [Lee 2009]; 55.3 s-1 for MEPLGWQLTSGP-7-amido-4-methylcoumarin (pH 7.5, 22°C) [Lee 2009]; 70.2 s-1 for MEPLGRQLTSGP-7-amido-4-methylcoumarin (pH 7.5, 22°C) [Lee 2009]; 0.19 s-1 for Arg-Lys-(4-(4-dimethylaminophenylazo)benzoyl)-Thr-Ser-D-Ala-Pro-Asn-Gln-Glu-Gln-Glu(5-[(2-aminoethyl)amino]naphthalene-1-sulfonic acid)-Arg (23°C) [Edosada 2006b]; 0.22 s-1 for Arg-Lys-(4-(4-dimethylaminophenylazo)benzoyl)-Thr-Ser-D-Ser-Pro-Asn-Gln-Glu-Gln-Glu(5-[(2-aminoethyl)amino]naphthalene-1-sulfonic acid)-Arg (23°C) [Edosada 2006b]; 0.3 s-1 for acetyl-D-Ala-Pro-7-amido-4-trifluoromethylcoumarin (23°C) [Edosada 2006b]
kcat in Homo sapiens: 1.5 s-1 for Thr-Ala-Gly-Pro-Asn-Gln (23°C) [Edosada 2006b]; 1.5 s-1 for D-Ala-Pro-7-amido-4-trifluoromethylcoumarin (23°C) [Edosada 2006b]; 1.6 s-1 for Thr-Ser-Gly-Pro-Asn-Gln (23°C) [Edosada 2006b]; 2 s-1 for Thr-Ser-Gly-Pro-Ser-Gln (23°C) [Edosada 2006b]; 2.7 s-1 for Ala-Ser-Gly-Pro-Asn-Gln (23°C) [Edosada 2006b]; 3.1 s-1 for Thr-Ser-Gly-Pro-Asn-Ser (23°C) [Edosada 2006b]; 5.5 s-1 for Ala-Ser-Gly-Pro-Ser-Ser (23°C) [Edosada 2006b]; 1.19 s-1 for Tic-Pro-7-amido-4-trifluoromethylcoumarin (in 25 mM sodium phosphate buffer, pH 7.5, containing 1.0 mM EDTA and 2% (v/v) methanol, at 22°C) [Lee 2011]
kcat/KM in Homo sapiens: 22 mM-1 s-1 for Tic-Pro-7-amido-4-trifluoromethylcoumarin (in 25 mM sodium phosphate buffer, pH 7.5, containing 1.0 mM EDTA and 2% (v/v) methanol, at 22°C) [Lee 2011]
Function in Homo sapiens: malfunction (siRNA knockdown of FAP-alpha in a glioma cell line shows decreased invasion through brain extracellular matrix proteoglycan brevican and denatured collagen) [Mentlein 2011]; evolution (the enzyme belongs to the post-prolyl peptidase family) [Yang 2013a]; physiological function (the enzyme promotes ovarian cancer cell proliferation, drug resistance, invasiveness, and migration in vitro and it significantly facilitates tumor growth in xenograft tumor tissues. The enzyme might directly promote tumor growth and invasiveness in ovarian cancer cells) [Yang 2013a]; metabolism (FAP-alpha is significantly increased in breast cancer patients with poor outcome and survival) [Jia 2014]; overexpression of FAP-alpha results in a reduction of phosphorylated focal adhesion kinase level in both MCF-7 cells and MDA-MB-231 cells cultured in normal media and serum-free media, while the growth of MDA-MB-231 cells and the adhesion and invasion ability of both MCF-7 cells and MDA-MB-231 cells are not dramatically influenced by FAP-alpha expression [Jia 2014]; physiological function (in vitro, FAP-alpha promotes proliferation and inhibits migration of breast cancer cells, potentially by regulating the FAK pathway) [Jia 2014]; physiological function (fibroblast activation protein-alpha promotes ovarian cancer cell proliferation and invasion via extracellular and intracellular signaling mechanisms, role of the non-enzymatic activities of the enzyme, overview. The enzyme, together with integrin alpha3beta1 and the uPAR signaling complex, mediates cancer cell migration in the HO-8910PM cell line via the small GTPase Rac1. FAP?-mediated upregulation of p-ERK occurs in a time-dependent manner) [Yang 2013b]; evolution (the enzyme exhibits similar substrate specificity and properties compared to prolyl oligopeptidase, EC 3.4.21.26, the latter is specifically inhibited by Z-Pro-prolinal, while the fibroblast activation protein alpha is not. In contrast to prolyl oligopeptidase, fibroblast activation protein alpha is not expressed in normal adult tissues. Substrate specificity preferences among these sequences include Pro-Phe-Thr, which is strongly cleaved by prolyl oligopeptidase, and Pro-Tyr-Asp, which is strongly cleaved by fibroblast activation protein alpha. Pro-Phe/Tyr-Asp/Glu sequences are extensively cleaved by both prolyl oligopeptidase and fibroblast activation protein alpha, but neither enzyme exhibit substantial cleavage of Pro-Asp/Glu-Phe-Tyr) [Jambunathan 2012]
Function in Homo sapiens: physiological function (the enzyme may contributes to the focal matrix-degrading capability of stromal invadopodia) [Knopf 2015]; physiological function (the enzyme promotes the ability of proliferation, migration, invasion, apoptosis-inhibition of SGC7901 cells and induces apoptosis of GES1 cells in vitro) [Liu 2018]; physiological function (the enzyme promotes cell growth, adhesion, invasion and migration in breast cancer. Its regulatory effects are independent of its enzymatic activity. The PI3K/AKT and MMP2/9 signaling pathway might be involved in the effects of FAPalpha on breast cancer cells) [Lv 2016]; physiological function (the enzyme is implicated in the modulation of the bioavailability and thus the function of a number of biologically active peptides. It has the potential to modulate the paracrine signaling in the human Langerhans islets) [Busek 2015]; physiological function (the enzyme promotes the growth and migration of lung cancer cells via the phosphatidylinositol-3-kinase and sonic hedgehog pathways) [Jia 2018]
Expression in Homo sapiens: up-regulated (FAP-alpha is considerably induced upon differentiation with 10% fetal calf serum, FAP-alpha is elevated in glioblastomas and increases upon tumor stem cell differentiation) [Mentlein 2011]
Localisation in Homo sapiens: cell surface [Rettig 1993, Mentlein 2011, Keane 2011, Yang 2013a, Knopf 2015]; membrane [Pineiro-Sanchez 1997, Gilmore 2006, Aggarwal 2008, O'Brien 2008]; membrane (the enzyme is an integral membrane protein) [Jia 2014]; extracellular (the enzyme is secreted) [Yang 2013b]; membrane (a type II integral membrane serine protease) [Jambunathan 2012]; extracellular [Keane 2013]; invadopodium [Knopf 2015]; plasma membrane [Knopf 2015]; membrane (integral membrane protein) [Lv 2016]
Source tissue in Homo sapiens: fibroblast [Goldstein 1997, Mori 2004, Aggarwal 2008, O'Brien 2008, Jansen 2013]; LOX cell (human melanoma cell line) [Goldstein 1997]; breast (cancer stroma cells) [Rettig 1993]; fibroblast (of epithelial cancer and foreskin fibroblasts grown to confluence and maintained in low-serum media for up to 10 days) [Rettig 1993]; melanocyte [Rettig 1993]; bone (malignant mesenchymal cells) [Rettig 1994]; fibroblast (reactive stromal fibromlasts of breast, colorectal, lung and other epithelial cancers) [Rettig 1994]; LOX cell (human melanoma cell) [Pineiro-Sanchez 1997]; fibroblast (reactive tumor stromal fibroblast and granulation tissue during wound healing) [Park 1999]; no activity in normal adult human tissues [Park 1999]; colorectal cancer cell (higher levels in cancer tissue than normal tissue) [Iwasa 2005]; stromal cell (granulation tissue caused by cancerous ulcer and some goblet cells weakly positive) [Iwasa 2005]; MDA-MB-231 cells that do not express seprase [Huang 2004]; breast cancer cell [Ghersi 2006]; endothelial cell (colocalized with dipeptidylpeptidase IV in endothelial cells of capillaries, but not of large blood vessels, in invasive breast ductal carcinoma in vivo) [Ghersi 2006]; HUVEC cell [Ghersi 2006]; fibroblast (in foci but not in interstitium) [Acharya 2006]; lung (expression in idiopathic pulmonary fibrosis, not expressed in normal lung tissue or tissue with evidence of centriacinar emphysema) [Acharya 2006]; not expressed in vascular smooth muscle [Acharya 2006]; endothelial cell (weakly located in microvessel endothelial cells) [Mori 2004]; gastric cancer cell (mainly located, seprase-expressing carcinoma tissue more often found in the scirrhous type than in other types of gastric carcinoma) [Mori 2004]; absent in normal tissue [Mori 2004]; stromal cell (weakly located) [Mori 2004]; LOX cell [Gilmore 2006, O'Brien 2008]; melanoma cell line [Gilmore 2006, O'Brien 2008]; breast cancer cell line [O'Brien 2008]; cervix carcinoma cell [O'Brien 2008]; MDA-MB-231 cell [O'Brien 2008, Jia 2014]; mesenchyme (transiently expressed in certain normal fetal mesenchymal tissues) [O'Brien 2008]; seprase is expressed during wound-healing, normal adult tissues as well as malignant epithelial, neural and haematopoietic cells are generally seprase-negative [O'Brien 2008]; blood plasma [Lee 2006, Lee 2009, Lee 2011]; plasma [Christiansen 2007]; mesenchymal stem cell [Ge 2006]; myeloma cell [Ge 2006]; osteoclast [Ge 2006]; SB-247 cell (the induced seprase expression of ovarian tumor cells influences their collagen contraction and invasion capability. Tumor cells with reduced seprase expression, due to manipulation by RNA interference, show a reduction of type I collagen gel contraction) [Kennedy 2009]
Source tissue in Homo sapiens: squamous cell carcinoma cell (expressed in both premalignant and malignant forms of squamous cell carcinoma, but are lacking in normal esophageal epithelia, suggesting that the enzyme is involved in squamous cell carcinoma neoplastic progression) [Goscinski 2008]; astrocytoma cell [Mentlein 2011]; astroglial tumor cell [Mentlein 2011]; glioblastoma cell [Mentlein 2011]; glioblastoma cell (glioma stem-like cell, isolated from a solid glioblastoma in a long term culture, low expression) [Mentlein 2011]; glioma cell [Mentlein 2011]; U-118MG cell [Mentlein 2011]; U-138 cell [Mentlein 2011]; U-343 MG-A cell [Mentlein 2011]; the enzyme is widely expressed in tumor microenvironment. No enzyme expression in wild-type SKOV-3 and HO-8910 cells, two poorly differentiated ovarian serous adenocarcinoma cell lines [Yang 2013a]; ovary cancer cell [Yang 2013a, Yang 2013b]; breast cancer cell (FAP-alpha is significantly increased in breast cancer patients with poor outcome and survival) [Jia 2014]; MCF-7 cell [Jia 2014, Lv 2016]; quantitative real-time PCR enzyme expression analysis [Jia 2014]; fibroblast (activated stromal fibroblasts) [Yang 2013b]; HO-8910PM cell [Yang 2013b]; epithelial carcinoma cell [Jambunathan 2012]; the enzyme is not expressed in normal adult tissues, but is highly expressed on stromal fibroblasts in virtually all epithelial carcinomas and on tumor cells of some sarcomas [Jambunathan 2012]; blood serum [Keane 2013]; carcinoma cell [Keane 2013]; liver (the protease fibroblast activation protein is a specific marker of activated mesenchymal cells in tumour stroma and fibrotic liver) [Keane 2013]; mesenchymal cell (the protease fibroblast activation protein is a specific marker of activated mesenchymal cells in tumour stroma and fibrotic liver) [Keane 2013]; the protease fibroblast activation protein is a specific marker of activated mesenchymal cells in tumour stroma and fibrotic liver [Keane 2013]; fibroblast (expressed by cancer-associated fibroblasts in the microenvironment of most solid tumors) [Knopf 2015]; fibroblast (cancer-associated) [Liu 2018]; gastric cancer cell line [Liu 2018]; GES-1 cell [Liu 2018]; HELF cell [Liu 2018]; lung fibroblast (embryonic) [Liu 2018]; SGC-7901 cell [Liu 2018]; BT-549 cell [Lv 2016]; fibroblast (expressed in most stromal fibroblasts) [Lv 2016]; pancreatic alpha cell (the enzyme is coexpressed with dipeptidyl peptidase-IV in adult humans) [Busek 2015]; pancreatic islet (the enzyme is coexpressed with dipeptidyl peptidase-IV in adult humans) [Busek 2015]
Source tissue in Homo sapiens: A-549 cell [Jia 2018]; lung cancer cell line [Jia 2018]; SK-MES-1 cell [Jia 2018]; glioma cell (increased enzyme expression in a subgroup of high-grade gliomas. The enzyme is expressed by several constituents of the glioblastoma microenvironment, including stromal non-malignant mesenchymal cells recruited to and/or activated in response to glioma growth) [Busek 2016]; mesenchymal cell (the enzyme is expressed by several constituents of the glioblastoma microenvironment, including stromal non-malignant mesenchymal cells recruited to and/or activated in response to glioma growth) [Busek 2016]
Post-translational modification in Homo sapiens: glycoprotein [Goldstein 1997, O'Brien 2008]; glycoprotein (N-linked carbohydrate side chains, but on evidence of O-glycans) [Rettig 1993]; glycoprotein (N-glycosylation) [Pineiro-Sanchez 1997]; glycoprotein (two isoforms: glycosylated and nonglycosylated) [Sun 2002]
Variants in Homo sapiens: S624A (inactive mutant) [Park 1999]; MDA-MB-231 cell mammary adenocarcinoma cells engineered to express active seprase to high levels [Huang 2004]; A657D (shows a 60fold increase in the catalytic efficiency for the cleavage of dipeptide substrates, catalytic efficiency reduced by ca. 350fold for the cleavage of benzyloxycarbonyl-Gly-Pro-7-amido-4-methylcoumarin) [Aertgeerts 2005]; A657D (increased activity) [Meadows 2007]; A657F (decreased activity) [Meadows 2007]; A657G (decreased activity) [Meadows 2007]; A657N (increased activity) [Meadows 2007]; A657Q (decreased activity) [Meadows 2007]; A657S (decreased activity) [Meadows 2007]; A657T (decreased activity) [Meadows 2007]; A657V (decreased activity) [Meadows 2007]; E203A (diminished activity) [Meadows 2007]; E203A/E204A (diminished activity) [Meadows 2007]; E203D (diminished activity) [Meadows 2007]; E203D/E204D (diminished activity) [Meadows 2007]; E203Q (diminished activity) [Meadows 2007]; E203Q/E204Q (diminished activity) [Meadows 2007]; E204A (diminished activity) [Meadows 2007]; E204D (diminished activity) [Meadows 2007]; E204Q (diminished activity) [Meadows 2007]; N704A (diminished activity) [Meadows 2007]; R123A (diminished activity) [Meadows 2007]; R123K (diminished activity) [Meadows 2007]; R123M (diminished activity) [Meadows 2007]; Y656F (diminished activity) [Meadows 2007]
Subunits in Homo sapiens: dimer (homodimer) [Goldstein 1997]; dimer (1 * 95000 + 1 * 105000, SDS-PAGE) [Rettig 1993, Rettig 1994]; dimer (SDS-PAGE) [Pineiro-Sanchez 1997]; dimer [Park 1999]; homodimer (2 * 97000) [Ghersi 2006]; homodimer [Aertgeerts 2005]; dimer (Western immunoblotting, 76% expression frequency) [Mori 2004]; monomer (Western immunoblotting) [Mori 2004]; homodimer (2 * 97000, wild type enzyme) [O'Brien 2008]; dimer (2 * 93000, recombinant FAP, SDS-PAGE) [Lee 2006]; dimer (2 * 97000, native APCE, SDS-PAGE) [Lee 2006]; homodimer (2 * 100000, multiangle light scattering in combination with gel filtration chromatography and interferometric refractometry) [Edosada 2006a]
Molecular weight in Homo sapiens: 87720 Da (subunit, calculated from amino acid sequence) [Goldstein 1997]; 170000 Da (dimeric form, SDS-PAGE) [Goldstein 1997]; 95000 Da (1 * 95000 + 1 * 105000, SDS-PAGE) [Rettig 1993, Rettig 1994]; 105000 Da (1 * 95000 + 1 * 105000, SDS-PAGE) [Rettig 1993, Rettig 1994]; 400000 Da (above 400000 Da, complex, gel filtration) [Rettig 1994]; 97000 Da (inactive subunit, SDS-PAGE) [Pineiro-Sanchez 1997]; 170000 Da (active dimer) [Pineiro-Sanchez 1997]; 400000 Da (above 400000 Da, complex in nonionic detergents, gel filtration) [Pineiro-Sanchez 1997]; 215000 Da (SDS-PAGE under nonreducing conditions) [Park 1999]; 170000 Da [Huang 2004]; 97000 Da (2 * 97000) [Ghersi 2006]; 160000-170000 Da [Ghersi 2006]; 90000 Da (theoretical value of FAPalpha-His6tag) [Aertgeerts 2005]; 97000 Da (Western immunoblotting, monomer) [Mori 2004]; 170000 Da (Western immunoblotting, dimer) [Mori 2004]; 95000 Da (recombinant enzyme) [O'Brien 2008]; 97000 Da (2 * 97000, wild type enzyme) [O'Brien 2008]; 170000 Da (wild type enzyme) [O'Brien 2008]; 93000 Da (2 * 93000, recombinant FAP, SDS-PAGE) [Lee 2006]; 97000 Da (2 * 97000, native APCE, SDS-PAGE) [Lee 2006]; 153000 Da (recombinant FAP, gel filtration) [Lee 2006]; 175000 Da (native APCE, gel filtration) [Lee 2006]; 97000 Da (SDS-PAGE) [Christiansen 2007, Edosada 2006a]; 100000 Da (2 * 100000, multiangle light scattering in combination with gel filtration chromatography and interferometric refractometry) [Edosada 2006a]; 200000 Da (multiangle light scattering in combination with gel filtration chromatography and interferometric refractometry) [Edosada 2006a]
pH optimum in Homo sapiens: 8.5-9 [Sun 2002]; 7 (wild type enzyme) [O'Brien 2008]; 8.5 (recombinant enzyme) [O'Brien 2008]; 7.5 (substrate: Arg-Lys(DABCYL)-Thr-Ser-Gly-Pro-Asn-Gln-Glu-Gln-Glu(EDANS)-Arg, APCE or rFAP) [Lee 2006]; 8 (assay at) [Bracke 2019]
Temperature optimum in Homo sapiens: 37 °C (assay at) [Bracke 2019]
pI in Homo sapiens: 5 (isoelectric focusing) [O'Brien 2008]
Crystal structure in Homo sapiens: at 4°C, by Syrrx´s automated Nanovolume crystallization technology, Ala657 reduces the acidity in this pocket, which may explain the lower affinity for N-terminal amines [Aertgeerts 2005]
Cloning in Homo sapiens: 97000 Da subunit [Goldstein 1997]; into a modified pFastBacHTb vector [Aertgeerts 2005]; expressed in HEK-293 cells [Meadows 2007]; expressed in Schneider S2 cells [Aggarwal 2008]; expressed in WI38 cells [O'Brien 2008]; FAP is expressed in Pichia pastoris [Lee 2006]; expressed in 293 cells [Edosada 2006a]; recombinant expression in Escherichia coli TOP10 cells and transfection of SKOV-3 and HO-8910 cells, two poorly differentiated ovarian serous adenocarcinoma cell lines, using a lentivirus expression vector, quantitative real-time PCR enzyme expression analzsis [Yang 2013a]; quantitative real-time PCR enzyme expression analysis [Jia 2014]
Purification in Homo sapiens: glycosylated form, near homogeneity [Sun 2002]; standard protocol [Aertgeerts 2005]; partial purification by Sephacryl S-200 gel filtration [Gilmore 2006]; anti-FLAG affinity chromatography [Meadows 2007]; Ni-NTA resin column chromatography [Aggarwal 2008]; S-200 gel filtration, hydroxylapatite column chromatography, Cibacron blue chromatography, and WGA-agarose column chromatography [O'Brien 2008]; ammonium sulfate precipitation, hydrophobic interaction column chromatography, and immunoaffinity column chromatography [Christiansen 2007]; M2-anti-FLAG resin column chromatography [Edosada 2006a]
Application in Homo sapiens: medicine (significant correlation between seprase expression and lymph node metastasis) [Iwasa 2005]; medicine (expression of active seprase increases tumor growth and microvessel density) [Huang 2004]; medicine (protease complex consisting of seprase and dipeptidylpeptidase IV in endothelial cells that are activated to migrate and invade in the extracellular matrix in vitro and are coexpressed with the three major protease systems matrix metalloproteinase, plasminogen activator, and type II transmembrane serine protease, at the cell surface and organize as a complex at invadopodia-like protrusions) [Ghersi 2006]; medicine (selectively induced in fibrotic foci, but not in normal or emphysematous lung) [Acharya 2006]; medicine (role in the invasive and metastatic progression of gastric carcinoma, tendency towards a worse prognosis in patients whose tumors exhibit high levels of the 170000 Da seprase dimer) [Mori 2004]; medicine (fibroblast activation protein alpha has a high-risk correlation with the malignant level of clinical outcomes in gastric cancer patients) [Liu 2018]; diagnostics (diagnostic and prognostic biomarker for various types of cancer. Development and validation of a combined kinetic fluorometric activity assay for fibroblast activation protein alpha and prolyl oligopeptidase in plasma) [Bracke 2019]; medicine (targeting fibroblast activation protein and cancer-associated fibroblasts in combination with radiation is capable of enhancing anti-tumor T cell infiltrate and function, but does not result in sufficient tumor clearance to extend survival) [Gunderson 2019]; medicine (the limited expression of the enzyme in healthy tissues together with its presence in both transformed and stromal cells suggests that it may be a candidate target for specific delivery of therapeutic agents in glioblastoma) [Busek 2016]
Names used in Homo sapiens: FAPalpha [Goldstein 1997, Acharya 2006, Aertgeerts 2005, Gilmore 2006, O'Brien 2008, Yang 2013a, Yang 2013b, Knopf 2015, Lv 2016]; S09.007 (Merops ID) [Goldstein 1997]; seprase [Goldstein 1997, Rettig 1993, Rettig 1994, Pineiro-Sanchez 1997, Park 1999, Iwasa 2005, Huang 2004, Ghersi 2006, Mori 2004, Gilmore 2006, O'Brien 2008, Ge 2006, Mentlein 2011, Jia 2014, Jambunathan 2012, Jansen 2013]; FAP [Rettig 1993, Rettig 1994, Park 1999, Sun 2002, Meadows 2007, Aggarwal 2008, Tran 2007, Lee 2006, Christiansen 2007, Ge 2006, Edosada 2006a, Lee 2009, Edosada 2006b, Keane 2011, Lee 2011, Jambunathan 2012, Jansen 2013]; gelatinase [Pineiro-Sanchez 1997]; fibroblast activation factor [Sun 2002]; type II transmembrane serine protease [Mori 2004]; fibroblast activation protein [Meadows 2007, Lee 2006, Christiansen 2007, Ge 2006, Edosada 2006b, Lee 2011, Jansen 2013]; fibroblast activation protein-alpha [Aggarwal 2008, Mentlein 2011, Keane 2011, Jia 2014, Yang 2013b, Knopf 2015, Jia 2018]; fibroblast activation protein alpha (member of the group type II integral serine proteases, subfamily S9b, with gelatinase and N-terminal post-prolyl amino peptidase activities) [O'Brien 2008]; surface expressed protease [O'Brien 2008]; antiplasmin-cleaving enzyme (soluble form of fibroblast activation protein) [Lee 2006, Christiansen 2007]; APCE (soluble form of fibroblast activation protein) [Lee 2006]; APCE (soluble form of FAP) [Christiansen 2007]; fibroblast activation protein protease [Edosada 2006a]; antiplasmin-cleaving enzyme [Lee 2009, Lee 2011]; APCE [Lee 2009, Lee 2011]; FAP-alpha [Mentlein 2011, Jia 2014, Jansen 2013]; fibroblast activation protein alpha [Yang 2013a, Jambunathan 2012, Liu 2018]; FAP-specific protease [Keane 2013]; fibroblast activation protein-specific protease [Keane 2013]

References:
[Goldstein 1997] Goldstein, L.A.; Ghersi, G.; Pineiro-Sanchez, M.L.; Salamone, M.; Yeh, Y.; Flessate, D.; Chen, W.T. Molecular cloning of seprase: a serine integral membrane protease from human melanoma (1997), Biochim. Biophys. Acta, 1361, 11-19.
[Rettig 1993] Rettig, W.J.; Garin-Chesa, P.; Healey, J.H.; Su, S.L.; Ozer, H.L.; Schwab, M.; Albino, A.P.; Old, L.J. Regulation and heteromeric structure of the fibroblast activation protein in normal and transformed cells of mesenchymal and neuroectodermal origin (1993), Cancer Res., 53, 3327-3335.
[Rettig 1994] Rettig, W.J.; Su, S.L.; Fortunato, S.R.; Scanlan, M.J.; Raj, B.K.; Garin-Chesa, P.; Healey, J.H.; Old, L.J. Fibroblast activation protein: purification, epitope mapping and induction by growth factors (1994), Int. J. Cancer, 58, 385-392.
[Pineiro-Sanchez 1997] Pineiro-Sanchez, M.L.; Goldstein, L.A.; Dodt, J.; Howard, L.; Yeh, Y.; Tran, H.; Argraves, W.S.; Chen, W.T. Identification of the 170-kDa melanoma membrane-bound gelatinase (seprase) as a serine integral membrane protease (1997), J. Biol. Chem., 272, 7595-7601.
[Park 1999] Park, J.E.; Lenter, M.C.; Zimmermann, R.N.; Garin-Chesa, P.; Old, L.J.; Rettig, W.J. Fibroblast activation protein, a dual specificity serine protease expressed in reactive human tumor stromal fibroblasts (1999), J. Biol. Chem., 274, 36505-36512.
[Sun 2002] Sun, S.; Albright, C.F.; Fish, B.H.; George, H.J.; Selling, B.H.; Hollis, G.F.; Wynn, R. Expression, purification, and kinetic characterization of full-length human fibroblast activation protein (2002), Protein Expr. Purif., 24, 274-281.
[Iwasa 2005] Iwasa, S.; Okada, K.; Chen, W.T.; Jin, X.; Yamane, T.; Ooi, A.; Mitsumata, M. Increased expression of seprase, a membrane-type serine protease, is associated with lymph node metastasis in human colorectal cancer (2005), Cancer Lett., 227, 229-236.
[Huang 2004] Huang, Y.; Wang, S.; Kelly, T. Seprase promotes rapid tumor growth and increased microvessel density in a mouse model of human breast cancer (2004), Cancer Res., 64, 2712-2716.
[Ghersi 2006] Ghersi, G.; Zhao, Q.; Salamone, M.; Yeh, Y.; Zucker, S.; Chen, W.T. The protease complex consisting of dipeptidyl peptidase IV and seprase plays a role in the migration and invasion of human endothelial cells in collagenous matrices (2006), Cancer Res., 66, 4652-4661.
[Acharya 2006] Acharya, P.S.; Zukas, A.; Chandan, V.; Katzenstein, A.L.; Pure, E. Fibroblast activation protein: a serine protease expressed at the remodeling interface in idiopathic pulmonary fibrosis (2006), Hum. Pathol., 37, 352-360.
[Aertgeerts 2005] Aertgeerts, K.; Levin, I.; Shi, L.; Snell, G.P.; Jennings, A.; Prasad, G.S.; Zhang, Y.; Kraus, M.L.; Salakian, S.; Sridhar, V.; Wijnands, R.; Tennant, M.G. Structural and kinetic analysis of the substrate specificity of human fibroblast activation protein alpha (2005), J. Biol. Chem., 280, 19441-19444.
[Mori 2004] Mori, Y.; Kono, K.; Matsumoto, Y.; Fujii, H.; Yamane, T.; Mitsumata, M.; Chen, W.T. The expression of a type II transmembrane serine protease (Seprase) in human gastric carcinoma (2004), Oncology, 67, 411-419.
[Gilmore 2006] Gilmore, B.F.; Lynas, J.F.; Scott, C.J.; McGoohan, C.; Martin, L.; Walker, B. Dipeptide proline diphenyl phosphonates are potent, irreversible inhibitors of seprase (FAPalpha) (2006), Biochem. Biophys. Res. Commun., 346, 436-446.
[Meadows 2007] Meadows, S.A.; Edosada, C.Y.; Mayeda, M.; Tran, T.; Quan, C.; Raab, H.; Wiesmann, C.; Wolf, B.B. Ala657 and conserved active site residues promote fibroblast activation protein endopeptidase activity via distinct mechanisms of transition state stabilization (2007), Biochemistry, 46, 4598-4605.
[Aggarwal 2008] Aggarwal, S.; Brennen, W.N.; Kole, T.P.; Schneider, E.; Topaloglu, O.; Yates, M.; Cotter, R.J.; Denmeade, S.R. Fibroblast activation protein peptide substrates identified from human collagen I derived gelatin cleavage sites (2008), Biochemistry, 47, 1076-1086.
[O'Brien 2008] O'Brien, P.; O'Connor, B.F. Seprase: An overview of an important matrix serine protease (2008), Biochim. Biophys. Acta, 1784, 1130-1145.
[Tran 2007] Tran, T.; Quan, C.; Edosada, C.Y.; Mayeda, M.; Wiesmann, C.; Sutherlin, D.; Wolf, B.B. Synthesis and structure-activity relationship of N-acyl-Gly-, N-acyl-Sar- and N-blocked-boroPro inhibitors of FAP, DPP4, and POP (2007), Bioorg. Med. Chem. Lett., 17, 1438-1442.
[Lee 2006] Lee, K.N.; Jackson, K.W.; Christiansen, V.J.; Lee, C.S.; Chun, J.; McKee, P.A. Antiplasmin-cleaving enzyme is a soluble form of fibroblast activation protein (2006), Blood, 107, 1397-1404.
[Christiansen 2007] Christiansen, V.J.; Jackson, K.W.; Lee, K.N.; McKee, P.A. The effect of a single nucleotide polymorphism on human alpha 2-antiplasmin activity (2007), Blood, 109, 5286-5292.
[Ge 2006] Ge, Y.; Zhan, F.; Barlogie, B.; Epstein, J.; Shaughnessy, J.J.; Yaccoby, S. Fibroblast activation protein (FAP) is upregulated in myelomatous bone and supports myeloma cell survival (2006), Br. J. Haematol., 133, 83-92.
[Edosada 2006a] Edosada, C.Y.; Quan, C.; Wiesmann, C.; Tran, T.; Sutherlin, D.; Reynolds, M.; Elliott, J.M.; Raab, H.; Fairbrother, W.; Wolf, B.B. Selective inhibition of fibroblast activation protein protease based on dipeptide substrate specificity (2006), J. Biol. Chem., 281, 7437-7444.
[Lee 2009] Lee, K.N.; Jackson, K.W.; Terzyan, S.; Christiansen, V.J.; McKee,P.A. Using substrate specificity of antiplasmin-cleaving enzyme for fibroblast activation protein inhibitor design (2009), Biochemistry, 48, 5149-5158.
[Edosada 2006b] Edosada, C.Y.; Quan, C.; Tran, T.; Pham, V.; Wiesmann, C.; Fairbrother, W.; Wolf, B.B. Peptide substrate profiling defines fibroblast activation protein as an endopeptidase of strict Gly(2)-Pro(1)-cleaving specificity (2006), FEBS Lett., 580, 1581-1586.
[Kennedy 2009] Kennedy, A.; Dong, H.; Chen, D.; Chen, W.T. Elevation of seprase expression and promotion of an invasive phenotype by collagenous matrices in ovarian tumor cells (2009), Int. J. Cancer, 124, 27-35.
[Goscinski 2008] Goscinski, M.A.; Suo, Z.H.; Nesland, J.M.; Chen, W.T.; Zakrzewska, M.; Wang, J.; Zhang, S.; Florenes, V.A.; Giercksky, K.E. Seprase, dipeptidyl peptidase IV and urokinase-type plasminogen activator expression in dysplasia and invasive squamous cell carcinoma of the esophagus. A study of 229 cases from Anyang Tumor Hospital, Henan Province, China (2008), Oncology, 75, 49-59.
[Mentlein 2011] Mentlein, R.; Hattermann, K.; Hemion, C.; Jungbluth, A.; Held-Feindt, J. Expression and role of the cell surface protease seprase/fibroblast activation protein-alpha (FAP-alpha) in astroglial tumors (2011), Biol. Chem., 392, 199-207.
[Keane 2011] Keane, F.; Nadvi, N.; Yao, T.; Gorrell, M. Neuropeptide Y, B-type natriuretic peptide, substance P and peptide YY are novel substrates of fibroblast activation protein-alpha (2011), FEBS J., 278, 1316-1332.
[Lee 2011] Lee, K.; Jackson, K.; Christiansen, V.; Dolence, E.; Mckee, P. Enhancement of fibrinolysis by inhibiting enzymatic cleavage of precursor alpha2-antiplasmin (2011), J. Thromb. Haemost., 9, 987-996.
[Yang 2013a] Yang, L.; Ma, L.; Lai, D. Over-expression of fibroblast activation protein alpha increases tumor growth in xenografts of ovarian cancer cells (2013), Acta Biochim. Biophys. Sin. (Shanghai), 45, 928-937.
[Jia 2014] Jia, J.; Martin, T.A.; Ye, L.; Jiang, W.G. FAP-alpha (fibroblast activation protein-alpha) is involved in the control of human breast cancer cell line growth and motility via the FAK pathway (2014), BMC Cell Biol., 15, 16.
[Yang 2013b] Yang, W.; Han, W.; Ye, S.; Liu, D.; Wu, J.; Liu, H.; Li, C.; Chen, H. Fibroblast activation protein-alpha promotes ovarian cancer cell proliferation and invasion via extracellular and intracellular signaling mechanisms (2013), Exp. Mol. Pathol., 95, 105-110.
[Jambunathan 2012] Jambunathan, K.; Watson, D.S.; Endsley, A.N.; Kodukula, K.; Galande, A.K. Comparative analysis of the substrate preferences of two post-proline cleaving endopeptidases, prolyl oligopeptidase and fibroblast activation protein alpha (2012), FEBS Lett., 586, 2507-2512.
[Keane 2013] Keane, F.M.; Yao, T.W.; Seelk, S.; Gall, M.G.; Chowdhury, S.; Poplawski, S.E.; Lai, J.H.; Li, Y.; Wu, W.; Farrell, P.; Vieira de Ribeiro, A.J.; Osborne, B.; Yu, D.M.; Seth, D.; Rahman, K.; Haber, P.; Topaloglu, A.K.; Wang, C.; Thomson, S.; Hennessy, A.; Prins, J.; Twigg, S.M.; McLennan, S.V.; McCaughan, G.W.; Ba, B.a.c. Quantitation of fibroblast activation protein (FAP)-specific protease activity in mouse, baboon and human fluids and organs (2013), FEBS open bio, 4, 43-54.
[Jansen 2013] Jansen, K.; De Winter, H.; Heirbaut, L.; Cheng, J.; Joossens, J.; Lambeir, A.; De Meester, I.; Augustyns, K.; Van Der Veken, P. Selective inhibitors of fibroblast activation protein (FAP) with a xanthine scaffold (2013), MedChemComm, 5, 1700-1707.
[Knopf 2015] Knopf, J.D.; Tholen, S.; Koczorowska, M.M.; De Wever, O.; Biniossek, M.L.; Schilling, O. The stromal cell-surface protease fibroblast activation protein-alpha localizes to lipid rafts and is recruited to invadopodia (2015), Biochim. Biophys. Acta, 1853, 2515-2525 .
[Liu 2018] Liu, J.; Huang, C.; Peng, C.; Xu, F.; Li, Y.; Yutaka, Y.; Xiong, B.; Yang, X. Stromal fibroblast activation protein alpha promotes gastric cancer progression via epithelial-mesenchymal transition through Wnt/ beta-catenin pathway (2018), BMC Cancer, 18, 1099 .
[Lv 2016] Lv, B.; Xie, F.; Zhao, P.; Ma, X.; Jiang, W.; Yu, J.; Zhang, X.; Jia, J. Promotion of cellular growth and motility is independent of enzymatic activity of fibroblast activation protein-alpha (2016), Cancer Genomics Proteomics, 13, 201-208 .
[Bracke 2019] Bracke, A.; Van Elzen, R.; Van Der Veken, P.; Augustyns, K.; De Meester, I.; Lambeir, A.M. The development and validation of a combined kinetic fluorometric activity assay for fibroblast activation protein alpha and prolyl oligopeptidase in plasma (2019), Clin. Chim. Acta, 495, 154-160 .
[Busek 2015] Busek, P.; Hrabal, P.; Fric, P.; Sedo, A. Co-expression of the homologous proteases fibroblast activation protein and dipeptidyl peptidase-IV in the adult human Langerhans islets (2015), Histochem. Cell Biol., 143, 497-504 .
[Jia 2018] Jia, J.; Martin, T.A.; Ye, L.; Meng, L.; Xia, N.; Jiang, W.G.; Zhang, X. Fibroblast activation protein-alpha promotes the growth and migration of lung cancer cells via the PI3K and sonic hedgehog pathways (2018), Int. J. Mol. Med., 41, 275-283 .
[Gunderson 2019] Gunderson, A.; Yamazaki, T.; McCarty, K.; Phillips, M.; Alice, A.; Bambina, S.; Zebertavage, L.; Friedman, D.; Cottam, B.; Newell, P.; Gough, M.; Crittenden, M.; Van der Veken, P.; Young, K. Blockade of fibroblast activation protein in combination with radiation treatment in murine models of pancreatic adenocarcinoma (2019), PLoS ONE, 14, e0211117 .
[Busek 2016] Busek, P.; Balaziova, E.; Matrasova, I.; Hilser, M.; Tomas, R.; Syrucek, M.; Zemanova, Z.; Krepela, E.; Belacek, J.; Sedo, A. Fibroblast activation protein alpha is expressed by transformed and stromal cells and is associated with mesenchymal features in glioblastoma (2016), Tumour Biol., 37, 13961-13971 .